# polypeptide N-acetylgalactosaminyltransferase
EC 2.4.1.41
Class: Transferases > Glycosyltransferases > Hexosyltransferases
Systematic name: UDP-N-alpha-acetyl-D-galactosamine:[protein]-3-O-N-acetyl-alpha-D-galactosaminyl transferase (configuration-retaining)
Also called: protein-UDP acetylgalactosaminyltransferase; UDP-GalNAc:polypeptide N-acetylgalactosaminyl transferase; UDP-N-acetylgalactosamine:kappa-casein polypeptide N-acetylgalactosaminyltransferase; uridine diphosphoacetylgalactosamine-glycoprotein acetylgalactosaminyltransferase; glycoprotein acetylgalactosaminyltransferase; polypeptide-N-acetylgalactosamine transferase; UDP-acetylgalactosamine-glycoprotein acetylgalactosaminyltransferase; UDP-acetylgalactosamine:peptide-N-galactosaminyltransferase; UDP-GalNAc:polypeptide N-acetylgalactosaminyltransferase; UDP-N-acetyl-alpha-D-galactosamine:polypeptide N-acetylgalactosaminyltransferase; UDP-N-acetylgalactosamine-glycoprotein N-acetylgalactosaminyltransferase; UDP-N-acetylgalactosamine-protein N-acetylgalactosaminyltransferase; UDP-N-acetylgalactosamine:polypeptide N-acetylgalactosaminyltransferase; UDP-N-acetylgalactosamine:protein N-acetylgalactosaminyl transferase; ppGalNAc-T; UDP-N-acetyl-alpha-D-galactosamine:polypeptide N-acetylgalactosaminyl-transferase

Reaction:
* (1) UDP-N-acetyl-alpha-D-galactosamine + [protein]-L-serine = UDP + [protein]-3-O-(N-acetyl-alpha-D-galactosaminyl)-L-serine
* (2) UDP-N-acetyl-alpha-D-galactosamine + [protein]-L-threonine = UDP + [protein]-3-O-(N-acetyl-alpha-D-galactosaminyl)-L-threonine

Reactions in KEGG:
* UDP-N-acetyl-D-galactosamine + Polypeptide <=> UDP + N-Acetyl-alpha-D-galactosaminyl-polypeptide (R02183)
* UDP-N-acetyl-D-galactosamine + [Protein]-L-serine <=> UDP + Tn antigen (R05907)

Substrates:
* UDP-N-acetyl-alpha-D-galactosamine; [protein]-L-serine; [protein]-L-threonine

Products:
* UDP; [protein]-3-O-(N-acetyl-alpha-D-galactosaminyl)-L-serine; [protein]-3-O-(N-acetyl-alpha-D-galactosaminyl)-L-threonine

Pathways:
* Mucin type O-glycan biosynthesis (map00512)
* Other types of O-glycan biosynthesis (map00514)
* Metabolic pathways (map01100)

Comment:
* Requires both Mn2+ and Ca2+. The glycosyl residue is transferred to threonine or serine hydroxy groups on the polypeptide core of submaxillary mucin, kappa-casein, apofetuin and some other acceptors of high molecular mass.

Orthologs:
* polypeptide N-acetylgalactosaminyltransferase (GALNT, K00710): human POC1B-GALNT4, GALNT6, GALNT5, GALNT13, GALNT15, GALNTL5, GALNT1, GALNT2, GALNT3, GALNT8, GALNT18, GALNTL6, GALNT9, GALNT7, GALNT10, GALNT16, GALNT11, GALNT17, GALNT14, GALNT12, GALNT4

History:
* EC 2.4.1.41 created 1972, modified 1989

References:
* Sugiura M et al. Purification and characterization of UDP-GalNAc:polypeptide N-acetylgalactosamine transferase from an ascites hepatoma, AH 66. J Biol Chem 257:9501-7 (1982) PMID:6809738
* Takeuchi M et al. Purification and characterization of UDP-N-acetylgalactosamine-kappa-casein polypeptide N-acetylgalactosaminyltransferase from mammary-gland of lactating cow. Agric Biol Chem 49:1059-1069 (1985)
